MNXR196055: reaction in the MetaNetX namespace

Reaction: Tulipanin (MNXM1364290) = Delphinidin-3-(p-coumaroyl)-rutinoside-5-glucoside (MNXM1364317)
Not balanced or not checked.
Compounds:
- Tulipanin (MNXM1364290; chebi:80441), C27H31O16, charge 1, SMILES C[C@@H]1O[C@@H](OC[C@H]2O[C@@H](OC3=CC4=C(O)C=C(O)C=C4[O+]=C3C3=CC(O)=C(O)C(O)=C3)[C@H](O)[C@@H](O)[C@@H]2O)[C@H](O)[C@H](O)[C@H]1O
- Delphinidin-3-(p-coumaroyl)-rutinoside-5-glucoside (MNXM1364317; chebi:80430), C42H47O23, charge 1, SMILES C[C@@H]1O[C@@H](OC[C@H]2O[C@@H](OC3=CC4=C(O[C@@H]5O[C@H](CO)[C@@H](O)[C@H](O)[C@H]5O)C=C(O)C=C4[O+]=C3C3=CC(O)=C(O)C(O)=C3)[C@H](O)[C@@H](O)[C@@H]2O)[C@H](O)[C@H](O)[C@H]1OC(=O)/C=C/C1=CC=C(O)C=C1

The same reaction in each source database:
- KEGG R07904: Delphinidin 3-O-rutinoside <=> Delphinidin-3-(p-coumaroyl)-rutinoside-5-glucoside
